Triacylglycerol (18:1(9Z)/18:1(9Z)/18:1(11Z)) (cpd30601) in ModelSEED biochemistry

Formed in:
- 1,2-Diacyl-sn-glycerol (1,2-di-(9Z)-octadecenoyl, 18:1(9Z)/18:1(9Z)) + (11Z)-octadecenoyl-coa <=> CoA + Triacylglycerol (18:1(9Z)/18:1(9Z)/18:1(11Z)) (rxn34837)
- 1,2-Diacyl-sn-glycerol (1,2-di-(9Z)-octadecenoyl, 18:1(9Z)/18:1(9Z)) + 1-hexadecanoyl,2-(11Z)-octadecenoyl-sn-glycerol 3-phosphate <=> 1-hexadecanoyl-sn-glycerol 3-phosphate + Triacylglycerol (18:1(9Z)/18:1(9Z)/18:1(11Z)) (rxn35077)
- 1,2-Diacyl-sn-glycerol (1,2-di-(9Z)-octadecenoyl, 18:1(9Z)/18:1(9Z)) + 1-(11Z)-octadecenoyl,2-(11Z)-octadecenoyl-sn-glycerol 3-phosphate <=> 1-octadec-11-enoyl-sn-glycerol 3-phosphate + Triacylglycerol (18:1(9Z)/18:1(9Z)/18:1(11Z)) (rxn35078)
- 1,2-Diacyl-sn-glycerol (1,2-di-(9Z)-octadecenoyl, 18:1(9Z)/18:1(9Z)) + 1-(9Z)-octadecenoyl,2-(11Z)-octadecenoyl-sn-glycerol 3-phosphate <=> 1-octadec-9-enoyl-sn-glycerol 3-phosphate + Triacylglycerol (18:1(9Z)/18:1(9Z)/18:1(11Z)) (rxn35079)
Consumed in:
- H2O + Triacylglycerol (18:1(9Z)/18:1(9Z)/18:1(11Z)) <=> H+ + octadecenoate + 1,2-Diacyl-sn-glycerol (1,2-di-(9Z)-octadecenoyl, 18:1(9Z)/18:1(9Z)) (rxn35131)